Curated chemical-gene interactions, Comparative Toxicogenomics Database
Organism: Homo sapiens

The compound results in decreased expression of protein:
- CASP3 (PMID 30031050)

The compound results in increased expression of protein:
- HMOX1 (PMID 30031050)

The compound results in increased cleavage of protein:
- PARP1 (PMID 30031050)

Effects on cell and tissue processes:
- the compound results in increased apoptotic process, in Dermis, Fibroblasts (PMID 30031050)
- the compound results in decreased cell growth, in Dermis, Fibroblasts (PMID 30031050)
- the compound results in decreased mitochondrion organization, in Dermis, Fibroblasts (PMID 30031050)
- the compound affects regulation of mitochondrial membrane potential, in Dermis, Fibroblasts (PMID 30031050)
- the compound results in increased release of cytochrome c from mitochondria, in Dermis, Fibroblasts (PMID 30031050)

Compound: 5-(4-bromobenzylidene)-alpha-isopropyl-4-oxo-2-thioxo-3-thazolidineacetic acid (MeSH C503945)
